Compound: Reactive black 5
KEGG compound C16001

## Properties
  Formula: C26H21N5O19S6. 4Na
  Exact mass: 990.8746
  Mol weight: 991.83

## Reactions
  Reactive black 5 + Hydrogen peroxide <=> Oxidized reactive black 5 + 2 H2O (R07612, EC 1.11.1.16)

## Cross-references
  CAS: 17095-24-8
  PubChem: 47205312
  ChEBI: 53731
  J-GLOBAL: J9.711J
